N-acetyl-N6,O-didemethylpuromycin (cpd22547) in ModelSEED biochemistry

formula C22H27N7O6, charge 0, mass 485.0; SMILES CNc1ncnc2c1ncn2C1O[C@H](CO)C(NC(=O)C(Cc2ccc(O)cc2)NC(C)=O)[C@H]1O; InChIKey SYBVJJYTHAJORG-VJYWYSEJSA-N

MetaCyc CPD-10083

Formed in:
- S-Adenosyl-L-methionine + N-acetyl-N6,N6,O-tridemethylpuromycin <=> S-Adenosyl-homocysteine + H+ + N-acetyl-N6,O-didemethylpuromycin (rxn25580)
Consumed in:
- S-Adenosyl-L-methionine + N-acetyl-N6,O-didemethylpuromycin <=> S-Adenosyl-homocysteine + H+ + N-Acetyl-O-demethylpuromycin (rxn25581)